Relations of Homo sapiens ZNF326 in Comparative Toxicogenomics Database, through Pathway Commons
This database curates links between chemicals and genes. Its gene-to-gene pairs are inferred by rule, often only because both genes are linked to the same chemical, so the cited papers may not show a direct effect.

ZNF326 has its state changed by OGA.
ZNF326 is affected by 1-chloro-2,4-dinitrobenzene; 2,3,7,8-tetrachlorodibenzodioxine [PMID 17101203]; Arsenic [PMID 25304211]; Bisphenol B [PMID 34186270]; FR900359 [PMID 37730182]; Resveratrol [PMID 23557933]; acrylamide [PMID 32763439]; aflatoxin M1 [PMID 30928695]; benzo[a]pyrene diol epoxide I [PMID 19150397]; bisphenol A [PMID 34186270, 36232920]; cadmium atom [PMID 35301059]; caffeine [PMID 35688186]; cyclosporin A [PMID 25562108]; dicrotophos [PMID 28302478]; enzyme inhibitor [PMID 23301498]; geldanamycin [PMID 26705709]; hydrogen peroxide [PMID 20044591]; ivermectin [PMID 32959892]; methyl methanesulfonate [PMID 23649840]; perfluorooctane-1-sulfonic acid [PMID 27153767]; ribonucleotide; rotenone [PMID 29955902]; silicon dioxide [PMID 25895662]; sunitinib [PMID 31533062]; valproic acid [PMID 23179753, 25979313].